Dithiothreitol (cpd00228) in ModelSEED biochemistry

formula C4H10O2S2, charge 0, mass 154.0; SMILES O[C@@H](CS)[C@@H](O)CS; InChIKey VHJLVAABSRFDPM-IMJSIDKUSA-N

Synonyms: 1,4-Dithio-dl-threitol; 1,4-Dithiothreitol; 1,4-disulfanylbutane-2,3-diol; DL-threo-1,4-Dimercapto-2,3-butanediol; DTT; L-1,4-disulfanylbutane-2,3-diol; L-1,4-dithiothreitol; L-DTT

KEGG C00265; MetaCyc DITHIOTHREITOL; BiGG dtt

Formed in:
- H2O + Oxidized dithiothreitol + Vitamin K1 <=> Dithiothreitol + Vitamin K1 oxide (rxn02509, EC 1.1.4.1)
- Oxidized dithiothreitol + 3-Hydroxy-vitamin K <=> Dithiothreitol + Vitamin K1 oxide (rxn02510, EC 1.1.4.2)
- Oxidized dithiothreitol + 2-Hydroxy-vitamin K <=> Dithiothreitol + Vitamin K1 oxide (rxn04063, EC 1.1.4.2, 1.17.4.5)
- H2O + Oxidized dithiothreitol + Vitamin K <=> Dithiothreitol + Vitamin K1 oxide (rxn06431, EC 1.1.4.1)
- H2O + Oxidized dithiothreitol + Vitamin K <=> Dithiothreitol + Vitamin K epoxide (rxn39412)
- dihydrotoxoflavin => Dithiothreitol + Toxoflavine (rxn46213)
Consumed in:
- Dithiothreitol + Selenocysteine <=> L-Alanine + H+ + Oxidized dithiothreitol + Selenide (rxn10771)
- Dithiothreitol + 2,3-Epoxymenaquinone <=> H2O + Oxidized dithiothreitol + mql7 (rxn16838, EC 1.1.4.1)